SEC31B (Homo sapiens): relations recorded in Comparative Toxicogenomics Database
This database curates links between chemicals and genes. Its gene-to-gene pairs are inferred by rule, often only because both genes are linked to the same chemical, so the cited papers may not show a direct effect.

SEC31B has its expression controlled by TP53 [PMID 15016801].
SEC31B is affected by 2,3,7,8-tetrachlorodibenzodioxine [PMID 17101203, 27913140]; 5-fluorouracil; CGP 52608 [PMID 28238834]; N(alpha)-methyl-L-tryptophan [PMID 31054353]; Vincristine [PMID 23649840]; acrolein [PMID 32699268]; aflatoxin B1 [PMID 22100608]; alpha-pinene [PMID 32699268]; aristolochic acid A [PMID 33212167]; benzo[a]pyrene [PMID 26238291, 27901495]; bis(2-ethylhexyl) phthalate [PMID 31163220]; butanal [PMID 26079696]; cisplatin [PMID 27392435, 27594783]; copper(II) sulfate [PMID 19549813]; doxorubicin [PMID 29803840]; methotrexate [PMID 17400583]; methylmercury chloride [PMID 28001369]; ozone [PMID 32699268]; polychlorobiphenyl [PMID 21334430]; tris(2-butoxyethyl) phosphate [PMID 29024780]; volatile organic compound [PMID 32699268].
SEC31B is in a complex with RORA.